González-Domenech2012_MetabolicNetwork_iCG230 (BioModels MODEL1110130001): Membrane Lipid Metabolism
Organism: Blattabacterium cuenoti
16 reactions and 15 genes.

1. acetyl-CoA carboxylase, reversible reaction, EC 6.4.1.2
   Acetyl-CoA_C23H34N7O17P3S + ATP_C10H12N5O13P3 + Bicarbonate_CHO3 → ADP_C10H12N5O10P2 + H+_H + Malonyl-CoA_C24H33N7O19P3S + Phosphate_HO4P  (cytosol)
   Genes: BPLAN_479 and BPLAN_124 and BPLAN_123 and BPLAN_162
   Evidence: PMID 19880743

2. Fatty acid biosynthesis (n-C12:0)
   Acetoacetyl-ACP_C15H25N2O9PRS + 14 H+_H + 4 Malonyl-[acyl-carrier protein]_C14H22N2O10PRS + 10 Nicotinamide adenine dinucleotide phosphate - reduced_C21H26N7O17P3 → 4 acyl carrier protein_C11H21N2O7PRS + 4 CO2_CO2 + Dodecanoyl-ACP (n-C12:0ACP)_C23H43N2O8PRS + 5 H2O_H2O + 10 Nicotinamide adenine dinucleotide phosphate_C21H25N7O17P3  (cytosol)
   Genes: (BPLAN_596) and (BPLAN_555) and (BPLAN_294) and (BPLAN_576)
   Evidence: PMID 19880743

3. Acetyl-CoA ACP transacylase, EC 2.3.1.38
   acyl carrier protein_C11H21N2O7PRS + Acetyl-CoA_C23H34N7O17P3S → Acetyl-ACP_C13H23N2O8PRS + Coenzyme A_C21H32N7O16P3S  (cytosol)
   Genes: BPLAN_524
   Evidence: PMID 19880743

4. beta-ketoacyl-ACP synthase, EC 2.3.1.41
   Acetyl-ACP_C13H23N2O8PRS + H+_H + Malonyl-[acyl-carrier protein]_C14H22N2O10PRS → acyl carrier protein_C11H21N2O7PRS + Acetoacetyl-ACP_C15H25N2O9PRS + CO2_CO2  (cytosol)
   Genes: BPLAN_555
   Evidence: PMID 19880743

5. Malonyl-CoA-ACP transacylase, EC 2.3.1.39
   acyl carrier protein_C11H21N2O7PRS + Malonyl-CoA_C24H33N7O19P3S → Coenzyme A_C21H32N7O16P3S + Malonyl-[acyl-carrier protein]_C14H22N2O10PRS  (cytosol)
   Genes: BPLAN_103
   Evidence: PMID 19880743

6. Fatty acid biosynthesis (n-C14:0)
   Acetoacetyl-ACP_C15H25N2O9PRS + 17 H+_H + 5 Malonyl-[acyl-carrier protein]_C14H22N2O10PRS + 12 Nicotinamide adenine dinucleotide phosphate - reduced_C21H26N7O17P3 → 5 acyl carrier protein_C11H21N2O7PRS + 5 CO2_CO2 + 6 H2O_H2O + Myristoyl-ACP (n-C14:0ACP)_C25H47N2O8PRS + 12 Nicotinamide adenine dinucleotide phosphate_C21H25N7O17P3  (cytosol)
   Genes: (BPLAN_596) and (BPLAN_555) and (BPLAN_294) and (BPLAN_576)
   Evidence: PMID 19880743

7. Phosphatidic acid synthase
   Glycerol 3-phosphate_C3H7O6P + 0.14 cis-hexadec-9-enoyl-[acyl-carrier protein] (n-C16:1)_C27H49N2O8PRS + 0.04 Myristoyl-ACP (n-C14:0ACP)_C25H47N2O8PRS + cis-octadec-11-enoyl-[acyl-carrier protein] (n-C18:1)_C29H53N2O8PRS + 0.72 Palmitoyl-ACP (n-C16:0ACP)_C27H51N2O8PRS + 0.1 cis-tetradec-7-enoyl-[acyl-carrier protein] (n-C14:1)_C25H45N2O8PRS → 2 acyl carrier protein_C11H21N2O7PRS + 0.02 phosphatidate (Blattabacterium Periplaneta americana)_C1836H3398O400P50  (cytosol)
   Genes: (BPLAN_131) and (BPLAN_042)
   Evidence: PMID 19880743

8. CDP-Diacylglycerol synthetase, EC 2.7.7.41
   CTP_C9H12N3O14P3 + H+_H + 0.02 phosphatidate (Blattabacterium Periplaneta americana)_C1836H3398O400P50 → 0.02 CDPdiacylglycerol (Blattabacterium Periplaneta americana)_C2286H3998N150O750P100 + Diphosphate_HO7P2  (cytosol)
   Genes: BPLAN_412
   Evidence: PMID 19880743

9. Phosphatidylserine syntase, EC 2.7.8.8
   0.02 CDPdiacylglycerol (Blattabacterium Periplaneta americana)_C2286H3998N150O750P100 + L-Serine_C3H7NO3 → CMP_C9H12N3O8P + H+_H + 0.02 phosphatidylserine (Blattabacterium Periplaneta americana)_C1986H3698N50O500P50  (cytosol)
   Genes: BPLAN_109
   Evidence: PMID 19880743

10. Fatty acid biosynthesis (n-C14:1)
   Acetoacetyl-ACP_C15H25N2O9PRS + 16 H+_H + 5 Malonyl-[acyl-carrier protein]_C14H22N2O10PRS + 11 Nicotinamide adenine dinucleotide phosphate - reduced_C21H26N7O17P3 → 5 acyl carrier protein_C11H21N2O7PRS + 5 CO2_CO2 + 6 H2O_H2O + 11 Nicotinamide adenine dinucleotide phosphate_C21H25N7O17P3 + cis-tetradec-7-enoyl-[acyl-carrier protein] (n-C14:1)_C25H45N2O8PRS  (cytosol)
   Genes: (BPLAN_596) and (BPLAN_294) and (BPLAN_576) and (BPLAN_555) or (BPLAN_524)
   Evidence: PMID 19880743

11. Fatty acid biosynthesis (n-C16:0)
   Acetoacetyl-ACP_C15H25N2O9PRS + 20 H+_H + 6 Malonyl-[acyl-carrier protein]_C14H22N2O10PRS + 14 Nicotinamide adenine dinucleotide phosphate - reduced_C21H26N7O17P3 → 6 acyl carrier protein_C11H21N2O7PRS + 6 CO2_CO2 + 7 H2O_H2O + 14 Nicotinamide adenine dinucleotide phosphate_C21H25N7O17P3 + Palmitoyl-ACP (n-C16:0ACP)_C27H51N2O8PRS  (cytosol)
   Genes: (BPLAN_596) and (BPLAN_555) and (BPLAN_294) and (BPLAN_576)
   Evidence: PMID 19880743

12. Fatty acid biosynthesis (n-C16:1)
   Acetoacetyl-ACP_C15H25N2O9PRS + 19 H+_H + 6 Malonyl-[acyl-carrier protein]_C14H22N2O10PRS + 13 Nicotinamide adenine dinucleotide phosphate - reduced_C21H26N7O17P3 → 6 acyl carrier protein_C11H21N2O7PRS + 6 CO2_CO2 + 7 H2O_H2O + cis-hexadec-9-enoyl-[acyl-carrier protein] (n-C16:1)_C27H49N2O8PRS + 13 Nicotinamide adenine dinucleotide phosphate_C21H25N7O17P3  (cytosol)
   Genes: (BPLAN_596) and (BPLAN_555) or (BPLAN_524) and (BPLAN_576) and (BPLAN_294)
   Evidence: PMID 19880743

13. Fatty acid biosynthesis (n-C18:1)
   Acetoacetyl-ACP_C15H25N2O9PRS + 22 H+_H + 7 Malonyl-[acyl-carrier protein]_C14H22N2O10PRS + 15 Nicotinamide adenine dinucleotide phosphate - reduced_C21H26N7O17P3 → 7 acyl carrier protein_C11H21N2O7PRS + 7 CO2_CO2 + 8 H2O_H2O + 15 Nicotinamide adenine dinucleotide phosphate_C21H25N7O17P3 + cis-octadec-11-enoyl-[acyl-carrier protein] (n-C18:1)_C29H53N2O8PRS  (cytosol)
   Genes: (BPLAN_596 and BPLAN_555) or (BPLAN_524 and BPLAN_576) and (BPLAN_294)
   Evidence: PMID 19880743

14. beta-ketoacyl-ACP synthase (2), EC 2.3.1.180
   Acetyl-CoA_C23H34N7O17P3S + H+_H + Malonyl-[acyl-carrier protein]_C14H22N2O10PRS → Acetoacetyl-ACP_C15H25N2O9PRS + CO2_CO2 + Coenzyme A_C21H32N7O16P3S  (cytosol)
   Genes: BPLAN_524
   Evidence: PMID 19880743

15. _3-hydroxy-myristoyl-ACP synthesis
   Dodecanoyl-ACP (n-C12:0ACP)_C23H43N2O8PRS + 2 H+_H + Malonyl-[acyl-carrier protein]_C14H22N2O10PRS + Nicotinamide adenine dinucleotide phosphate - reduced_C21H26N7O17P3 → (R)-3-Hydroxytetradecanoyl-[acyl-carrier protein]_C25H47N2O9PRS + acyl carrier protein_C11H21N2O7PRS + CO2_CO2 + Nicotinamide adenine dinucleotide phosphate_C21H25N7O17P3  (cytosol)
   Genes: (BPLAN_555) and (BPLAN_576)
   Evidence: PMID 19880743

16. Phosphatidylserine decarboxylase, EC 4.1.1.65
   H+_H + 0.02 phosphatidylserine (Blattabacterium Periplaneta americana)_C1986H3698N50O500P50 → CO2_CO2 + 0.02 Phosphatidylethanolamine (Blattabacterium Periplaneta americana)_C1936H3748N50O400P50  (cytosol)
   Genes: BPLAN_411
   Evidence: PMID 19880743